map1lc3b (ZFIN:ZDB-GENE-030131-1145)
GO-CAM causal activity model. Organism: Danio rerio.

Other statements:
- map1lc3b (located in cytosol) [direct assay: PMID 22290406]